Organism: Homo sapiens

Regulation collected from pathway and interaction resources:
1. PRKCA (Protein kinase C alpha type) activates [this gene product] [BEL-Large-Corpus, HPRD, NetworKIN, PhosphoNetworks, PhosphoSite, SIGNOR, iPTMnet, phosphoELM; PMID 15035643, 17570479, 9804763, 15212693, 34264265]
2. PRKCD (Protein kinase C delta type) activates [this gene product] [HPRD, HPRD-phos, PhosphoPoint, PhosphoSite, SIGNOR, iPTMnet, phosphoELM; PMID 9804763, 15035643]
3. SPI1 (Transcription factor PU.1) acts on [this gene product] [SPIKE; PMID 12036891]
4. Signalling regulators without a cited paper, each acts on [this gene product]: PRKCB, PRKCE, PRKCG [HPRD, PhosphoSite, phosphoELM]
5. Signalling regulators without a cited paper, each activates [this gene product]: RAC1, VCAM1 [Wang]
6. FOXP3 (Forkhead box protein P3) regulates transcription of [this gene product] [HTRIdb; PMID 20554955]
7. SPI1 (Transcription factor PU.1) induces transcription of [this gene product] [ARACNe-GTEx, DoRothEA-A, ENCODE-proximal, GEREDB, PAZAR, RegNetwork, TFactS, TRED, DoRothEA confidence A; PMID 12036891]
8. Small molecules without a cited paper, each acts on [this gene product]: 42890, 5865, 5978 [CancerDrugsDB]
9. Phosphorylation at Thr154 by PRKCA [BEL-Large-Corpus, HPRD, KEA, PhosphoNetworks, PhosphoSite, SIGNOR, phosphoELM; PMID 15035643, 17570479, 9804763, 15212693, 34264265]; PRKCD [HPRD, KEA, PhosphoSite, SIGNOR, phosphoELM; PMID 9804763, 15035643]; PRKCB [HPRD, PhosphoSite, phosphoELM]; PRKCG [HPRD, PhosphoSite, phosphoELM]; PRKCE [HPRD, PhosphoSite, phosphoELM]
10. Phosphorylation at Ser315 by PRKCA [KEA, PhosphoSite, phosphoELM; PMID 9804763]; PRKCD [PhosphoSite]
11. Binding partners, no direction known: CYBA [HPRD, SPIKE, Wang; PMID 11893732, 17803994]; CYBB [HPRD, Wang; PMID 11893732]; NCF1 [BioGRID, HINT, HPRD, LMPID, Lit-BM-17, Wang; PMID 11258927, 11796733, 15657040, 9083043, 11893732, 9121467]; NCF2 [DIP, HINT, HPRD, InnateDB, IntAct, Lit-BM-17, MPPI, SPIKE, Wang; PMID 9490029, 10486263, 10672014, 11483497, 11796733, 11893732, 12813044, 12887891, 16297854, 16782902, 8760383, 9064349, 9083043, 17145710]; XRCC6 [HPRD, Lit-BM-17; PMID 9914162]

Intercellular roles and location: intracellular

Target: NCF4
Identifier: Q15080
Protein name: Neutrophil cytosol factor 4